Organism: Desulfomicrobium baculatum DSM 4028
Source: RegPrecise 3
Regulator type: Transcription factor
Regulation mode: activator
Size: 1 genes in 1 operons
Method: comparative genomics reconstruction; positions are relative to the first gene's start codon

Regulated operons:
Operon lpxC
  Site: TGTTGTTTTTTAGCA at -136 (score 4.2)
  lpxC (Dbac_2789): UDP-3-0-acyl N-acetylglucosamine deacetylase

Regulon: DVU2934 regulon
Regulator family: Fis
Regulator locus tag: Dbac_1833
Regulog: DVU2934 - Desulfovibrionales
